Pkn1 (protein kinase N1)
Mus musculus, PhosphoSitePlus regulatory sites

Protein type: EC 2.7.11.13; KINASE; Kinase, protein; Protein kinase, AGC; Protein kinase, Ser/Thr (non-receptor)
UniProt: P70268

Modified sites with a known effect (1):
- S377 phosphorylation: GLYSRSGsLSGRSSL | function: molecular association, regulation; phosphorylation | process: cell growth, inhibited; apoptosis, induced; signaling pathway regulation | protein binding: Akt1 (induced) | note: regulates AKT/GSK3B signaling thus inhibiting axonal growth | PMID 38002281
